References for The Peroxisome Proliferator-activated Receptor Gamma Coactivator 1-beta (PGC-1a) Family (TC 8.A.246)

Kressler, D., S.N. Schreiber, D. Knutti, and A. Kralli. (2002). The PGC-1-related protein PERC is a selective coactivator of estrogen receptor alpha. J. Biol. Chem. 277: 13918-13925.
Zhou, S., K. Taskintuna, J. Hum, J. Gulati, S. Olaya, J. Steinman, and N. Golestaneh. (2024). PGC-1α repression dysregulates lipid metabolism and induces lipid droplet accumulation in retinal pigment epithelium. Cell Death Dis 15: 385.